Regulon: SO0193 regulon
Organism: Shewanella amazonensis SB2B
Source: RegPrecise 3
Regulator type: Transcription factor
Regulation mode: repressor
Size: 2 genes in 1 operons
Method: comparative genomics reconstruction; positions are relative to the first gene's start codon
Biological process: Fatty acid metabolism
Regulator family: TetR
Regulator locus tag: Sama_0186
Regulog: SO0193 - Shewanellaceae

Regulated operons:
- SO0193-lplT. Sites: TTAATAAACAGTGTTTTTTAT at -96 (score 5.4); ATTGTGAACATTGTTTTTAAT at -74 (score 6.3). Genes: SO0193 (Sama_0186): fatty acid metabolism/phospholipid synthesis transcriptional regulator, TetR family; lplT (Sama_0187): Lysophospholipid transporter LplT / 2-acylglycerophosphoethanolamine acyltransferase (EC 2.3.1.40) / Acyl-[acyl-carrier-protein] synthetase (EC 6.2.1.20).
